Arginine and Proline Metabolism in Lactococcus lactis
Subsystem of OptFlux repository model iNF518, a genome-scale metabolic model of Lactococcus lactis. It holds 5 reactions and 7 genes.

1. acetylornithine deacetylase (ACODA), EC 3.5.1.14, 3.5.1.16
   N2 Acetyl L ornithine + H2O -> Acetate + L_Ornithine  (cytoplasm)
   Genes: llmg_0536

2. ornithine carbamoyltransferase (OCBT), EC 2.1.3.3
   Carbamoyl_phosphate + L_Ornithine <-> L_Citrulline + H + Phosphate  (cytoplasm)
   Genes: llmg_2312 or llmg_1754

3. Arginyl tRNA synthetase (ARGTRS), EC 6.1.1.19
   L_Arginine + ATP + tRNA Arg -> AMP + L Arginyl tRNA Arg + H + Diphosphate  (cytoplasm)
   Genes: llmg_2314

4. Carbamate kinase reversible (CBMK3)
   ATP + CO2 + Ammonium <-> ADP + Carbamoyl_phosphate + 2 H  (cytoplasm)
   Genes: llmg_2310 or llmg_2309

5. methylthioadenosine nucleosidase (MTAN), EC 3.2.2.16, 3.2.2.9
   5_Methylthioadenosine + H2O -> 5 Methylthio D ribose + Adenine  (cytoplasm)
   Genes: llmg_2073

Genes: llmg_0536, llmg_2314, llmg_2310, llmg_2309, llmg_2073, llmg_2312, llmg_1754